Curated chemical-gene interactions, Comparative Toxicogenomics Database
Organism: Mesocricetus auratus

Effects on cell and tissue processes:
- the compound results in decreased viral entry into host cell, in Kidney, Fibroblasts, Cell Line (PMID 29033372)

Compound: alverine (MeSH C010846)
